NTF4: pathway-derived functional interactions
Reactome functional interaction network. Organism: Homo sapiens.

NTF4 acts on [activation, catalysis] HRAS, KRAS, NRAS.
NTF4 acts on [activation, same complex, shared input] GRB2, SOS1.
NTF4 is acted on by [activation, same complex, shared input] TRAF6.
NTF4 is acted on by [activation] IL1RAP, IL1RL1, IL33, IRAK1, IRAK4, MYD88.
NTF4 is functionally linked, without direction, to [same complex, same reaction, shared input] FRS2, NTRK2, PTPN11.
NTF4 is functionally linked, without direction, to [same complex, shared input] FRS3, GAB1, PIK3CA, PIK3R1, PLCG1, SHC1.
NTF4 is functionally linked, without direction, to [same reaction] BDNF.
NTF4 is inhibited by (-) [inhibition, same complex, shared input] NGFR.